MNXR136148: sirohydrochlorin ferrochetalase

Reaction: siroheme (MNXM1104857) = Sirochlorin (MNXM12943) + Fe(2+) (MNXM1370983)
Not balanced or not checked.
Compounds:
- siroheme (MNXM1104857; chebi:60052), C42H36FeN4O16, charge -8, SMILES C[C@@]1(CC(=O)[O-])C2=CC3=[N+]4C(=CC5=C(CCC(=O)[O-])C(CC(=O)[O-])=C6C=C7[C@@H](CCC(=O)[O-])[C@](C)(CC(=O)[O-])C8=[N+]7[Fe-2]4(N2C(=C8)[C@H]1CCC(=O)[O-])N56)C(CCC(=O)[O-])=C3CC(=O)[O-]
- Sirochlorin (MNXM12943; seedM:cpd15658)
- Fe(2+) (MNXM1370983; chebi:29033), Fe, charge 2, SMILES [Fe+2]

The same reaction in each source database:
- ModelSEED rxn10007 (sirohydrochlorin ferrochetalase; SHCHF): Fe+2 + Sirochlorin = 3 H+ + Siroheme
